Promethazine H1-Antihistamine Action
Source: PathBank, through Pathway Commons. Organism: Homo sapiens.
Genes (8): GNAQ, GNB1, GNG2, HRH1, ITPR1, NFKB1, PLCB1, PRKCB
Small molecules (5): 1,2-diacyl-sn-glycerol; 1-phosphatidyl-1D-myo-inositol 4,5-bisphosphate; 1D-myo-inositol 1,4,5-trisphosphate; calcium(2+); histamine
Pathway Commons derived these pairs by rule from the database's reactions. Any PMIDs belong to those reactions, and may not test the pair.

Network:
- histamine affects HRH1 [PMID 2419744, 11238657, 12147327, 16354729, 18360087, 23333628].
- 1-phosphatidyl-1D-myo-inositol 4,5-bisphosphate is consumed under control of PLCB1 [PMID 11672421, 11752597, 15219998, 15343367, 17376402].
- 1-phosphatidyl-1D-myo-inositol 4,5-bisphosphate is used to produce 1D-myo-inositol 1,4,5-trisphosphate [PMID 7486687, 10579907, 11399424, 11672421, 11752597, 13678960 and 5 more]; 1,2-diacyl-sn-glycerol.
- PLCB1 controls production of 1D-myo-inositol 1,4,5-trisphosphate [PMID 1319997, 1328213, 1708307, 2558572, 3144974, 7683662 and 35 more]; 1,2-diacyl-sn-glycerol [PMID 1333955, 1374290, 1376928, 1599430, 1644792, 1705565 and 20 more].
- ITPR1 controls transport of the chemical calcium(2+) [PMID 1693919, 11413485, 12471263, 15545263, 16920709, 17429043 and 5 more].
- Found in complexes with one another: GNAQ, GNB1, GNG2, HRH1 [PMID 7972043, 9238069, 10518015, 15004227, 15782186, 16099817 and 3 more].
- GNAQ interacts with PLCB1 [PMID 11753430, 12193606, 16754659].
- NFKB1 interacts with PRKCB.